ADSS2 (Homo sapiens): relations recorded in Comparative Toxicogenomics Database
This database curates links between chemicals and genes. Its gene-to-gene pairs are inferred by rule, often only because both genes are linked to the same chemical, so the cited papers may not show a direct effect.

ADSS2 has its expression controlled by FGF2 [PMID 37664457]; NOG [PMID 27188386].
ADSS2 has its state changed by OGA.
ADSS2 is affected by (-)-epigallocatechin 3-gallate [PMID 22079256, 31195006]; 2,2',4,4'-Tetrabromodiphenyl ether [PMID 31675489]; 2,3,7,8-tetrachlorodibenzodioxine [PMID 22574217]; 2,4,6-tribromophenol [PMID 31675489]; 2,4-dibromophenyl 2,4,6-tribromophenyl ether [PMID 31675489]; 2-methylcholine [PMID 21179406]; 3,3',5,5'-tetrabromobisphenol A [PMID 31675489]; 5-fluorouracil [PMID 15585135, 16709241, 16803524]; Arsenic Trioxide [PMID 19364129]; MeIQx [PMID 20816883]; aflatoxin B1 [PMID 22100608]; aflatoxin M1 [PMID 30928695]; bisphenol A [PMID 31675489, 33670352, 37567409]; cadmium atom [PMID 35301059]; cobalt dichloride [PMID 19320972]; cyclosporin A [PMID 20106945, 25562108]; decabromodiphenyl ether [PMID 31675489]; dicrotophos [PMID 28302478]; dorsomorphin [PMID 27188386]; enzyme inhibitor [PMID 23301498]; hydrogen peroxide [PMID 20044591]; ivermectin [PMID 32959892]; paclitaxel [PMID 15907983]; phenobarbital [PMID 19159669]; potassium chromate [PMID 22079256].
ADSS2 is affected by sodium dodecyl sulfate [PMID 31734321]; sunitinib [PMID 31533062]; trichostatin A [PMID 24935251, 26272509, 27188386]; urethane [PMID 28818685]; valproic acid [PMID 23179753, 24383497, 26272509, 27188386].